HSDL2: innate immunity interactions
Curated in InnateDB. Organism: Homo sapiens.

- ADRB2 interacts with HSDL2 (physical association). coimmunoprecipitation, epithelial cell, embryonic kidney cell line, PMID 23798571; affinity chromatography technology, PMID 23798571